# Single-pass type I membrane protein
Organism: Homo sapiens
Source: UniProt location, features

Members (1149):
- 113, AATK, ACE, ACE2, ACP3, ACP4, ACVR1, ACVR1B, ACVR1C, ACVR2A, ACVR2B, ACVRL1, ADAM10, ADAM11, ADAM12, ADAM15, ADAM17, ADAM18, ADAM19, ADAM2, ADAM20, ADAM21, ADAM22, ADAM23, ADAM28, ADAM29, ADAM30, ADAM32, ADAM33, ADAM7, ADAM8, ADAM9, AGER, AJAP1, ALCAM, ALK, AMHR2, AMIGO1, AMIGO2, AMIGO3, AMN, ANTXR1, ANTXR2, ANTXRL, APCDD1, APLP1, APLP2, APP, ARMH4, ATP6AP1
- ATP6AP2, ATRN, ATRNL1, AXL, BACE1, BACE2, BAMBI, BCAM, BMPR1A, BMPR1B, BMPR2, BOC, BTC, BTLA, BTN1A1, BTN2A1, BTN2A2, BTN2A3P, BTN3A1, BTN3A2, BTN3A3, BTNL10P, BTNL3, BTNL8, BTNL9, C11orf24, C11orf87, C19orf18, CA12, CA14, CA9, CACHD1, CACNA2D1, CACNA2D2, CACNA2D3, CACNA2D4, CADM1, CADM2, CADM3, CADM4, CANX, CATSPERD, CATSPERE, CATSPERG, CCDC47, CD101, CD163, CD163L1, CD164, CD164L2
- CD180, CD19, CD1A, CD1B, CD1C, CD1D, CD1E, CD2, CD200, CD200R1, CD200R1L, CD22, CD226, CD244, CD247, CD248, CD27, CD274, CD276, CD28, CD300A, CD300C, CD300E, CD300H, CD300LB, CD300LD, CD300LF, CD300LG, CD302, CD320, CD33, CD34, CD3D, CD3E, CD3G, CD4, CD40, CD44, CD46, CD5, CD55, CD58, CD6, CD68, CD7, CD79A, CD79B, CD80, CD83, CD84
- CD86, CD8A, CD8B, CD8B2, CD93, CD96, CD99, CDCP2, CDH1, CDH10, CDH11, CDH12, CDH15, CDH16, CDH17, CDH18, CDH19, CDH2, CDH20, CDH22, CDH23, CDH24, CDH26, CDH3, CDH4, CDH5, CDH6, CDH7, CDH8, CDH9, CDHR2, CDHR3, CDHR4, CDHR5, CEACAM1, CEACAM19, CEACAM20, CEACAM21, CEACAM3, CEACAM4, CFAP65, CHL1, CHODL, CIROP, CIST1, CLCA2, CLEC14A, CLGN, CLMP, CLSTN1
- CLSTN2, CLSTN3, CLTRN, CNTNAP1, CNTNAP2, CNTNAP3, CNTNAP3B, CNTNAP4, CNTNAP5, CPD, CR1, CR2, CRB1, CRB2, CRB3, CRIM1, CRLF2, CRTAM, CSF1, CSF1R, CSF2RA, CSF2RB, CSF3R, CSMD1, CSPG5, CTLA4, CUZD1, CX3CL1, CXADR, CXCL16, CXorf66, CYP4F22, CYYR1, DAG1, DCBLD1, DCBLD2, DCC, DCHS1, DCT, DDOST, DDR1, DDR2, DGCR2, DLK1, DLK2, DLL1, DLL3, DLL4, DNAJC1, DNER
- DSC1, DSC2, DSC3, DSCAM, DSCAML1, DSG1, DSG2, DSG3, DSG4, ECSCR, EDAR, EFNB1, EFNB2, EFNB3, EGF, EGFR, EIF2AK3, ELAPOR1, ELAPOR2, ELFN1, EMB, EMC1, EMC10, EMC7, EMCN, ENG, ENPP4, ENPP7, ENTREP1, EPCAM, EPGN, EPHA1, EPHA10, EPHA2, EPHA3, EPHA4, EPHA5, EPHA6, EPHA7, EPHA8, EPHB1, EPHB2, EPHB3, EPHB4, EPHB6, EPOR, EQTN, ERBB2, ERBB3, ERBB4
- EREG, ERMAP, ERN1, ERN2, ERVK-18, ERVK-19, ERVK-21, ERVK-24, ERVK-6, ERVK-8, ERVK-9, ERVMER34-1, ERVV-1, ESAM, EVA1C, EVC2, EVI2A, EVI2B, F11R, F3, FAM171A1, FAM171A2, FAM171B, FAM174A, FAM174B, FAM174C, FAM187A, FAM187B, FAM209A, FAM209B, FAS, FAT1, FAT2, FAT3, FAT4, FCAMR, FCAR, FCER1A, FCER1G, FCGR1A, FCGR1BP, FCGR2A, FCGR2B, FCGR2C, FCGR3A, FCGRT, FCRL1, FCRL2, FCRL3, FCRL4
- FCRL5, FCRL6, FGFR1, FGFR2, FGFR3, FGFR4, FGFRL1, FIMP, FLT1, FLT3, FLT3LG, FLT4, FNDC10, FNDC4, FREM2, FURIN, FXYD1, FXYD3, FXYD4, FXYD5, FXYD6, FXYD6P3, FXYD7, GFY, GHR, GINM1, GLG1, GNPTAB, GOLGB1, GP1BA, GP1BB, GP5, GP9, GPA33, GPNMB, GUCY2C, GUCY2D, GUCY2F, GYPA, GYPB, GYPE, HAVCR1, HAVCR2, HCST, HEG1, HEPACAM2, HEPH, HEPHL1, HERVK, HFE
- HHLA2, HIDE1, HLA-A, HLA-B, HLA-C, HLA-DMA, HLA-DMB, HLA-DOA, HLA-DOB, HLA-DPA1, HLA-DPB1, HLA-DQA1, HLA-DQA2, HLA-DQB1, HLA-DQB2, HLA-DRA, HLA-DRB1, HLA-DRB3, HLA-DRB4, HLA-DRB5, HLA-E, HLA-F, HLA-G, ICAM1, ICAM2, ICAM3, ICAM4, ICAM5, ICOS, ICOSLG, IFNAR1, IFNAR2, IFNGR1, IFNGR2, IFNLR1, IGDCC4, IGF1R, IGF2R, IGFLR1, IGHA1, IGHA2, IGHD, IGHE, IGSF11, IGSF3, IGSF5, IGSF6, IGSF9, IGSF9B, IL10RA
- IL10RB, IL11RA, IL12RB1, IL12RB2, IL13RA1, IL13RA2, IL15RA, IL17RA, IL17RB, IL17RC, IL17RD, IL17RE, IL18R1, IL18RAP, IL1R1, IL1R2, IL1RAP, IL1RAPL1, IL1RAPL2, IL1RL1, IL1RL2, IL20RA, IL20RB, IL21R, IL22RA1, IL23R, IL27RA, IL2RA, IL2RB, IL2RG, IL31RA, IL3RA, IL4R, IL5RA, IL6R, IL6ST, IL7R, IL9R, ILDR1, ILDR2, IMPG2, INSR, INSRR, ITFG1, ITGA1, ITGA10, ITGA11, ITGA2, ITGA2B, ITGA3
- ITGA4, ITGA5, ITGA6, ITGA7, ITGA8, ITGA9, ITGAD, ITGAE, ITGAL, ITGAM, ITGAV, ITGAX, ITGB1, ITGB2, ITGB3, ITGB4, ITGB5, ITGB6, ITGB7, ITGB8, ITPRIP, ITPRIPL1, ITPRIPL2, IZUMO1, IZUMO2, IZUMO3, JAG1, JAG2, JAM2, JAM3, JAML, JTB, KANTR, KCNE1, KCNE2, KCNE3, KCNE5, KCT2, KIAA0319, KIAA2013, KIR2DL1, KIR2DL2, KIR2DL3, KIR2DL4, KIR2DL5A, KIR2DL5B, KIR2DS1, KIR2DS2, KIR2DS3, KIR2DS4
- KIR3DL1, KIR3DL2, KIR3DL3, KIR3DS1, KIRREL1, KIRREL2, KIRREL3, KIT, KITLG, KL, KREMEN1, KREMEN2, L1CAM, LAG3, LAIR1, LAMP1, LAMP2, LAMP3, LAMP5, LAYN, LCT, LDLR, LDLRAD2, LDLRAD3, LEPR, LIFR, LILRA1, LILRA2, LILRA4, LILRA5, LILRA6, LILRB1, LILRB2, LILRB3, LILRB4, LILRB5, LINGO1, LINGO2, LINGO3, LINGO4, LMAN1, LMAN1L, LMAN2, LMAN2L, LRFN1, LRFN2, LRFN3, LRFN4, LRFN5, LRIG1
- LRIG2, LRIG3, LRIT1, LRIT2, LRIT3, LRP1, LRP10, LRP11, LRP12, LRP1B, LRP2, LRP3, LRP4, LRP5, LRP6, LRP8, LRRC15, LRRC19, LRRC25, LRRC26, LRRC32, LRRC37A, LRRC37A2, LRRC37A3, LRRC37B, LRRC38, LRRC4, LRRC4C, LRRN1, LRRN2, LRRN3, LRRN4, LRRN4CL, LRRTM1, LRRTM2, LRRTM3, LRRTM4, LRTM1, LRTM2, LSR, LTBR, LTK, LY6G6F, LY75, LY9, LYVE1, M6PR, MADCAM1, MAG, MALRD1
- MAMDC4, MANSC1, MANSC4, MBTPS1, MCAM, MEGF10, MEGF11, MEGF8, MEGF9, MEP1A, MEP1B, MERTK, MET, MFAP3, MFAP3L, MICA, MICB, MILR1, MLEC, MMP14, MMP24, MOG, MOXD1, MPIG6B, MPL, MPZ, MPZL1, MPZL2, MPZL3, MR1, MRC1, MRC2, MSLNL, MST1R, MTNAP1, MTX1, MUC1, MUC12, MUC13, MUC15, MUC16, MUCL3, MUSK, MXRA8, NAGPA, NCAM1, NCAM2, NCMAP, NCR1, NCR2
- NCR3, NCR3LG1, NCSTN, NECTIN1, NECTIN2, NECTIN3, NECTIN4, NEO1, NETO1, NETO2, NFAM1, NFASC, NGFR, NLGN1, NLGN2, NLGN3, NLGN4X, NLGN4Y, NOMO1, NOMO2, NOMO3, NOTCH1, NOTCH2, NOTCH3, NOTCH4, NPHS1, NPR1, NPR2, NPR3, NPTN, NRCAM, NRG1, NRG2, NRG3, NRG4, NRP1, NRP2, NRROS, NRXN1, NRXN2, NRXN3, NTRK1, NTRK2, NTRK3, NUP210, OPALIN, OSCAR, OSMR, OSTM1, PARM1
- PCDH1, PCDH10, PCDH11X, PCDH11Y, PCDH12, PCDH15, PCDH17, PCDH18, PCDH19, PCDH20, PCDH7, PCDH8, PCDH9, PCDHA1, PCDHA10, PCDHA11, PCDHA12, PCDHA13, PCDHA2, PCDHA3, PCDHA4, PCDHA5, PCDHA6, PCDHA7, PCDHA8, PCDHA9, PCDHAC1, PCDHAC2, PCDHB1, PCDHB10, PCDHB11, PCDHB12, PCDHB13, PCDHB14, PCDHB15, PCDHB16, PCDHB2, PCDHB3, PCDHB4, PCDHB5, PCDHB6, PCDHB7, PCDHB8, PCDHB9, PCDHGA1, PCDHGA10, PCDHGA11, PCDHGA12, PCDHGA2, PCDHGA3
- PCDHGA4, PCDHGA5, PCDHGA6, PCDHGA7, PCDHGA8, PCDHGA9, PCDHGB1, PCDHGB2, PCDHGB3, PCDHGB4, PCDHGB5, PCDHGB6, PCDHGB7, PCDHGC3, PCDHGC4, PCDHGC5, PCSK7, PDCD1, PDCD1LG2, PDGFRA, PDGFRB, PDPN, PECAM1, PIANP, PIGK, PIGL, PIGR, PIGT, PIGX, PIK3IP1, PILRA, PILRB, PKHD1, PLA2R1, PLB1, PLXDC1, PLXDC2, PLXNA1, PLXNA2, PLXNA3, PLXNA4, PLXNB1, PLXNB2, PLXNB3, PLXNC1, PMEL, PODXL, PODXL2, PPM1L, PRIMA1
- PRLR, PROCR, PRRG1, PRRG2, PRRG3, PRRG4, PTCRA, PTGFRN, PTK7, PTPRA, PTPRB, PTPRC, PTPRD, PTPRE, PTPRF, PTPRG, PTPRH, PTPRJ, PTPRK, PTPRM, PTPRN, PTPRN2, PTPRO, PTPRQ, PTPRR, PTPRS, PTPRT, PTPRU, PTPRZ1, PTTG1IP, PTTG1IP2, PVR, Q8N1Y9, QPCTL, RAET1E, RAMP1, RAMP2, RAMP3, RELL1, RELT, RET, RNF13, RNF130, RNF150, RNF167, RNF43, ROBO1, ROBO2, ROBO3, ROR1
- ROR2, ROS1, RPN1, RYK, SARAF, SCARF1, SCARF2, SCN1B, SCN2B, SCN3B, SCN4B, SDC1, SDC2, SDC3, SDC4, SDK1, SDK2, SECTM1, SEL1L, SEL1L2, SELE, SELL, SELP, SELPLG, SEMA4A, SEMA4B, SEMA4C, SEMA4D, SEMA4F, SEMA4G, SEMA5A, SEMA6A, SEMA6B, SEMA6C, SEMA6D, SEZ6, SEZ6L, SEZ6L2, SGCA, SHISA2, SHISA3, SHISA4, SHISA5, SHISA6, SHISA7, SHISA8, SHISA9, SHISAL1, SIGLEC1, SIGLEC10
- SIGLEC11, SIGLEC12, SIGLEC14, SIGLEC15, SIGLEC16, SIGLEC5, SIGLEC6, SIGLEC7, SIGLEC8, SIGLEC9, SIRPA, SIRPB1, SIRPB2, SIRPG, SIT1, SLAMF1, SLAMF6, SLAMF7, SLAMF8, SLAMF9, SLITRK1, SLITRK2, SLITRK3, SLITRK4, SLITRK5, SLITRK6, SMIM30, SMIM7, SMIM9, SORCS1, SORCS2, SORCS3, SORL1, SORT1, SPACA1, SPACA6, SPINT2, SPN, SSR1, SSR2, SSR4, STAB1, STAB2, STIM1, STIM2, SUCO, SUSD1, SUSD2, SUSD4, SUSD5
- SUSD6, TACSTD2, TAPBP, TAPBPL, TARM1, TCTN2, TCTN3, TEK, TEX50, TEX51, TGFA, TGFBR1, TGFBR2, TGFBR3, TGOLN2, THBD, THSD1, THSD7A, THSD7B, TIE1, TIGIT, TIMD4, TLR1, TLR10, TLR2, TLR3, TLR4, TLR5, TLR6, TLR7, TLR8, TLR9, TMDD1, TMED1, TMED10, TMED2, TMED3, TMED4, TMED5, TMED6, TMED7, TMED9, TMEFF1, TMEFF2, TMEM119, TMEM123, TMEM130, TMEM131, TMEM131L, TMEM132A
- TMEM132B, TMEM132C, TMEM132D, TMEM132E, TMEM139, TMEM154, TMEM167A, TMEM167B, TMEM190, TMEM207, TMEM210, TMEM213, TMEM25, TMEM273, TMEM52B, TMEM59, TMEM59L, TMEM81, TMEM89, TMEM9, TMEM92, TMEM95, TMIE, TMIGD1, TMIGD2, TMX1, TMX2, TMX4, TNFRSF10A, TNFRSF10B, TNFRSF10D, TNFRSF11A, TNFRSF12A, TNFRSF14, TNFRSF18, TNFRSF19, TNFRSF1A, TNFRSF1B, TNFRSF21, TNFRSF25, TNFRSF4, TNFRSF8, TNFRSF9, TPBG, TPBGL, TPO, TRABD2A, TRABD2B, TREM1, TREM2
- TREML1, TREML2, TRIL, TTMP, TUG1, TXNDC15, TYR, TYRO3, TYROBP, TYRP1, UGT2A1, UGT2A3, UGT3A1, UGT3A2, UMODL1, UNC5A, UNC5B, UNC5C, UNC5D, UPK2, UPK3A, UPK3B, UPK3BL1, UPK3BL2, USH2A, VASN, VCAM1, VLDLR, VOPP1, VSIG1, VSIG10, VSIG10L, VSIG2, VSIG4, VSIG8, VSIR, VSTM2B, VSTM4, VSTM5, VTCN1, XG, ZAN, ZNRF3, ZNRF4, ZP1, ZP2, ZP3, ZP4, ZPLD1